USP53
Organism: Homo sapiens
Identifier: Q70EK8
Protein name: Ubiquitin carboxyl-terminal hydrolase 53

Regulation collected from pathway and interaction resources:
AR (Androgen receptor) regulates transcription of USP53 [HTRIdb; PMID 20610535]
E2F4 (Transcription factor E2F4) regulates transcription of USP53 [HTRIdb; PMID 17531812]
Binding partners, no direction known: CRK [HINT, HuRI, IntAct; PMID 26871637, 27107012, 32296183]; GRB2 [SPIKE; PMID 20936779]; TRAF2 [HPRD, SPIKE; PMID 16189514, 16713569]

Intercellular roles and location: intracellular, tight junction